# Myozenins
Organism: Homo sapiens
Source: HGNC, mainclass

Members (3):
1. MYOZ1, MYOZ2, MYOZ3